Organism: Saccharomyces cerevisiae S288C

Components:
RHO1 (GTP-binding protein RHO1, UniProt P06780)
FKS1 (1,3-beta-glucan synthase component FKS1, UniProt P38631)

EC: 2.4.1.34
Rhea reactions: RHEA:21476
Evidence: physical interaction evidence used in manual assertion (ECO:0000353); intact:EBI-2567543
References: PMID 17158736, PMID 8602515

Complex: 1,3-beta-D-glucan synthase complex, FKS1-RHO1 variant
Complex Portal accession: CPX-1812

Synthesizes 1,3-beta-glucan, a major structural component of the yeast cell wall and of the yeast spore wall. FKS1 variant is responsible for cell wall and spore wall assembly.

Gene Ontology: fungal-type cell wall (GO:0009277); (1->3)-beta-D-glucan biosynthetic process (GO:0006075); 1,3-beta-D-glucan synthase complex (GO:0000148); fungal-type cell wall biogenesis (GO:0009272); 1,3-beta-D-glucan synthase activity (GO:0003843); ascospore wall assembly (GO:0030476)